Organism: Shigella flexneri serotype 5b (strain 8401)

Member: Glycogen debranching enzyme, gene glgX (SFV_3440), UniProt Q0SZN3, EC 3.2.1.196
  Hydrolysis of (1->6)-alpha-D-glucosidic linkages to branches with degrees of polymerization of three or four glucose residues in limit dextrin.
  Evidence for the pathway: by sequence model

Pathway: glycogen degradation (glycan degradation) in Shigella flexneri serotype 5b (strain 8401).
